YEH1 (SGD:S000003935)
GO-CAM causal activity model. Organism: Saccharomyces cerevisiae S288C.

Annotated activities:
- YEH1 acts in sterol metabolic process [mutant phenotype: PMID 15713625]
- YEH1 has sterol ester esterase activity [direct assay: PMID 15713625]
Other statements:
- YEH1 (located in lipid droplet) [high throughput direct assay: PMID 14562095]
- YEH1 (located in membrane) [direct assay: PMID 15713625]